MNXR206938: reaction in the MetaNetX namespace

Reaction: Sitagliptin M4 (N-Carbomyl Glucuronide Conjugate) [side 1] = Sitagliptin M4 (N-Carbomyl Glucuronide Conjugate) [side 2]
Mass and charge balanced. Transport between compartments.

The same reaction in each source database:
- VMH STG_M4t: Sitagliptin M4 (N-Carbomyl Glucuronide Conjugate) [extracellular] => Sitagliptin M4 (N-Carbomyl Glucuronide Conjugate) [cytosol]
- VMH STG_M4tex: Sitagliptin M4 (N-Carbomyl Glucuronide Conjugate) [extracellular] => Sitagliptin M4 (N-Carbomyl Glucuronide Conjugate) [periplasm]
